IGHV3-49 (Homo sapiens): relations recorded in Comparative Toxicogenomics Database
This database curates links between chemicals and genes. Its gene-to-gene pairs are inferred by rule, often only because both genes are linked to the same chemical, so the cited papers may not show a direct effect.

IGHV3-49 has its state changed by SLC8A1 [PMID 10329968, 23896426].
IGHV3-49 is affected by nickel atom.